Viridiplantae: enzymatic reactions outside pathways, no EC number (part 2 of 3)

Source: PlantCyc

Reactions (part 2 of 3):
- a flavanone + dioxygen + a reduced [NADPH-hemoprotein reductase] => a 3'-hydroxy flavanone + an oxidized [NADPH-hemoprotein reductase] + H2O (EC 1.14.13.88; RXN-7783)
   enzyme: flavanone,NADPH:oxygen oxidoreductase [Petunia x hybrida], encoded by Hf2; evidence: PMID 10476065, 8232589. Note: Two genetic loci controlling flavonoid 3',5'-hydroxylase (F3',5'H) in Petunia x hybrida, i.e. Hf1 and Hf2 have been analyzed and the corresponding cDNA's isolated. Hf2 was found to control the F3',5'H activity only in the limb but not in the tube of the flower. The molecular function of the cDNA was confirmed by recombinant expression of the enzyme in yeast being able to 3',5'-hydroxylate naringenin and dihydroquercetin to form pentahydroxyflavanone (via eriodictyol - ) and dihydromyricetin, respectively. In addition, the complementation of the F3',5'H gene was demonstrated based upon a color change in transgenic petunia expressing the sense construct of the F3',5'H cDNA.
   enzyme: flavanone,NADPH:oxygen oxidoreductase [Petunia x hybrida], encoded by Hf1; evidence: PMID 10476065, 8232589. Note: Two genetic loci controlling flavonoid 3',5'-hydroxylase (F3',5'H) in Petunia x hybrida, i.e. Hf1 and Hf2 have been analyzed and the corresponding cDNA's isolated. Hf1 was found to control the F3',5'H activity in both the limb and the tube of the flower. The molecular function of the cDNA was confirmed by recombinant expression of the enzyme in yeast being able to 3',5'-hydroxylate naringenin and dihydroquercetin to form pentahydroxyflavanone (via eriodictyol - ) and dihydromyricetin, respectively. In addition, the complementation of the F3',5'H gene was demonstrated based upon a color change in transgenic petunia expressing the sense construct of the F3',5'H cDNA.
   enzyme: flavonoid 3'-hydroxylase [Eustoma grandiflorum], encoded by TG1; evidence: PMID 10567704. Note: The cDNA encoding the flavonoid 3',5'-hydroxylase (F3'5'H) in Eustoma exaltatum russellianum was isolated and the molecular function of the enzyme demonstrated by enzyme complementation in Solanum and Petunia mutants lacking the enzyme. The activity of F3'5'H was easily detectable monitoring the flower color of the control and transgenic plants. The introduced F3'5'H changed the anthocyanin composition from 3'-hydroxylated compounds dominating the control plants to predominantly 3',5'-hydroxylated compounds in the transgenic plants.
- H+ + (E)-5-(methylsulfanyl)pentanal oxime + NADPH + dioxygen + L-cysteine => (Z)-1-(L-cystein-S-yl)-N-hydroxy-ω-(methylsulfanyl)pentan-1-imine + NADP+ + 2 H2O (RXNQT-4314)
   enzyme: CYP83A1 5-methylthiopentanaldoxime monooxygenase [Arabidopsis thaliana], gene not recorded (protein CYP83A1 monooxygenase); evidence: PMID 11158532, 12970475, 11553739, 12049923. Note: CYP83A1 metabolizes aldoximes derived from chain-elongated methionine. The Km for these aliphatic aldoximes is in the range of 20 to 150 uM. Both CYP83A1 and CYP83B1 metabolize phenylacetaldoxime. However phenylacetaldoxime is a better substrate for CYP83B1. The Km of CYP83A1 for phenylacetaldoxime is 3-fold higher than that of CYP83B1. The catalytic efficiency (Kcat/Km) of CYP83B1 is 6 times higher than that of CYP83A1. The reaction is thought to involve a carbon-sulfur lyase to form the thiohydroximate from the intermediate alkylthiohydroximate.
- esculin + H2O <=> esculetin + β-D-glucopyranose (RXN-10783)
   enzyme: esculin beta-glucosidase [Arabidopsis thaliana], encoded by BGLU44 (AT3G18080)
- 30-hydroxyobtusifoliol + dioxygen + a reduced [NADPH-hemoprotein reductase] => 30-oxoobtusifoliol + 2 H2O + an oxidized [NADPH-hemoprotein reductase] (RXN-19832)
   enzyme: obtusifoliol 14α-demethylase [Solanum lycopersicum], encoded by CYP51 (100736446); evidence: PMID 25217510, 28005066. Note: Using an combined approach of transcript co-expression of the first committed cholesterogenesis enzyme in tomato, i.e. the sterol side chain reductase 2 encoded by SSR2 as probe and proteomics data obtained from tomato fruit, skin and flesh tissue corroborating the transcriptome data, resulted in the identification of gene candidates involved in both cholesterol biosynthesis (plants) and phytosterol biosynthesis (plants). Tomato plants VIGS silenced for the sterol 14α-demethylase (CYP51) significantly accumulated 31-norcycloartanol which is the immediate precursor for 4α,14α-dimethyl-cholesta-8-enol, the substrate for the 14α-demethylase. From the metabolic profile data it was concluded that the CYP51 encoded protein catalyzes the conversion of 4α,14α-dimethyl-cholesta-8-enol to 4α-methyl-cholesta-8,14-dienol, hence acting as 4α,14α-dimethyl-cholesta-8-enol 14α-demethylase in cholesterol biosynthesis (plants). It has already been reported that CYP51 is involved in the phytosterol biosynthesis (plants), catalyzing the 14α-demethylation of obtusifoliol in a sequence of reaction steps to 4α-methyl-5α-ergosta-8,14,24(28)-trien-3β-ol.
   enzyme: obtusifoliol 14α-demethylase [Nicotiana benthamiana], encoded by CYP51; evidence: PMID 25217510, 28005066. Note: Using an combined approach of transcript co-expression of the first committed cholesterogenesis enzyme in tomato, i.e. the sterol side chain reductase 2 encoded by SSR2 as probe and proteomics data obtained from tomato fruit, skin and flesh tissue corroborating the transcriptome data, resulted in the identification of gene candidates involved in both cholesterol biosynthesis (plants) and phytosterol biosynthesis (plants). Using the gene candidates for sterol biosynthetic pathways from Solanum lycopersicum allowed the identification of the homologous set of genes in Nicotiana benthamiana. Nicotiana benthamiana plants VIGS silenced for the sterol 14α-demethylase (CYP51) significantly accumulated 4α,14α-dimethyl-cholesta-8-enol and obtusifoliol|, the substrates for the 14α-demethylase in cholesterol biosynthesis (plants) and phytosterol biosynthesis (plants), respectively. From those metabolic profile data indicating the blocked reactions it was concluded that the Nicotiana benthamiana CYP51 encoded protein catalyzes the conversion of 4α,14α-dimethyl-cholesta-8-enol to 4α-methyl-cholesta-8,14-dienol, hence acting as 4α,14α-dimethyl-cholesta-8-enol 14α-demethylase in cholesterol biosynthesis (plants) and as obtusifoliol 14α-demethylase in phytosterol biosynthesis (plants) producing 4α-methyl-5α-ergosta-8,14,24(28)-trien-3β-ol from obtusifoliol in a sequence of reaction steps.
- L-methionine + (3S)-3-methyl-2-oxopentanoate => 4-(methylsulfanyl)-2-oxobutanoate + L-isoleucine (RXN4FS-25)
   enzyme: Branched-chain-amino-acid aminotransferase 6, encoded by AT1G50110
- (24Z)-4α-formyl-stigmasta-7,24(24^1)-dien-3β-ol + a ferrocytochrome b5 + dioxygen + H+ => (24Z)-4α-carboxy-stigmasta-7,24(24^1)-dien-3β-ol + a ferricytochrome b5 + H2O (EC 1.14.13; RXN-11937)
   enzyme: 4α-formyl-stigmasta-7,24(24^1)-dien-3β-ol-methyl oxidase [Arabidopsis thaliana], encoded by AT1G07420; evidence: PMID 11707264, 14653780. Note: Several lines of evidence suggest that this enzyme is involved in the second of two demethylation steps that occur during plant sterol biosynthesis. It should be capable of performing the reaction: 4α-methyl-δ7-sterol + 3 NADPH + 3H+ + 3 O2 -> a 4α-carboxy, δ-7-sterol + 3 NADP+ + 3 H2O. Enzymes of this class carry out three successive monooxygenation steps on the methyl group causing it to undergo the following series of changes: CH3->CH2OH->CHO->COOH. The final product of these reactions can then be acted on by a 3β-hydroxysteroid-dehydrogenase/C4-decarboxylase and a 3-keto-reductase to produce the final demethylated product. To date, no direct assays of this enzyme's activities have been performed.
- isofucosterol => Δ24-25-sitosterol (RXN-4221)
   enzyme: isofucosterol isomerase [Arabidopsis thaliana], encoded by DWF1 (AT3G19820)
- dihydro-4-coumaroyl-CoA + malonyl-CoA <=> (2S)-naringenin + coenzyme A + CO2 (RXN-11473)
   enzyme: chalcone synthase [Malus domestica], encoded by CHS. Note: A cDNA clone was isolated from Malus x domestica and recombinantly expressed in E.coli, the expressed protein was purified and characterized. The gene encoded an enzyme that was a chalcone synthase and it is one of the four isoforms found in Malus x domestica. The enzyme catalyzed the conversion of p-dihydrocoumaroyl-CoA to phloretin and naringenin.
- syn-copalyl pyrophosphate <=> 9β-pimara-7,15-diene (RXN4KF-52)
   enzyme: syn-pimara-7,15-diene synthase [Oryza sativa], encoded by LOC_Os04g10060; evidence: PMID 17872948
- 3β-Hydroxy-9β-pimara-7,15-diene-19,6β-olide <=> momilactone A (RXN4KF-54)
   enzyme: Momilactone A synthase 1 [Oryza sativa], encoded by LOC_Os04g10010; evidence: PMID 17872948
- ent-isokauren-2β-ol + dioxygen + a reduced [NADPH-hemoprotein reductase] => ent-isokaurene-2β,3β-diol + H2O + an oxidized [NADPH-hemoprotein reductase] (RXN-18938)
   enzyme: enzyme, encoded by Pavir.1KG382400, Pavir.1NG309700, Pavir.1NG304500, Pavir.1KG382300, Pavir.1KG341400
   enzyme: enzyme [Zea mays], gene not recorded (protein Zm00001d014134_P001)
- (E)-(indol-3-yl)acetaldehyde oxime + 2 NADPH + dioxygen + L-cysteine <=> (Z)-1-(L-cystein-S-yl)-N-hydroxy-2-(1H-indol-3-yl)ethan-1-imine + 2 NADP+ + 2 H2O (RXN-1441)
   enzyme: CYP83B1 monooxygenase [Arabidopsis thaliana], gene not recorded; evidence: PMID 12970475, 11553739, 11158532. Note: Both CYP83B1 and CYP83A1 can metabolize aldoximes and produce corresponding thiohydroxamic acids. CYP83B1 more efficiently metabolizes tryptophan-derived aldoximes, whereas CYP83A1 more efficiently metabolizes aldoximes derived from chain-elongated methionine.
- H+ + (E)-7-(methyltsulfanyl)heptanal oxime + NADPH + dioxygen + L-cysteine => (Z)-1-(L-cystein-S-yl)-N-hydroxy-ω-(methylsulfanyl)heptan-1-imine + NADP+ + 2 H2O (RXNQT-4316)
   enzyme: CYP83A1 7-methylthioheptanaldoxime monooxygenase [Arabidopsis thaliana], gene not recorded (protein CYP83A1 monooxygenase); evidence: PMID 11158532, 12970475, 11553739, 12049923. Note: CYP83A1 metabolizes aldoximes derived from chain-elongated methionine. The Km for these aliphatic aldoximes is in the range of 20 to 150 uM. Both CYP83A1 and CYP83B1 metabolize phenylacetaldoxime. However phenylacetaldoxime is a better substrate for CYP83B1. The Km of CYP83A1 for phenylacetaldoxime is 3-fold higher than that of CYP83B1. The catalytic efficiency (Kcat/Km) of CYP83B1 is 6 times higher than that of CYP83A1. The reaction is thought to involve a carbon-sulfur lyase to form the thiohydroximate from the intermediate alkylthiohydroximate.
- maltose + maltohexaose => maltoheptaose + D-glucopyranose (MALTODEG-RXN)
   enzyme: 4-alpha-glucanotransferase [Arabidopsis thaliana], encoded by AT2G40840; evidence: PMID 14996213, 16640603, 17028209. Note: DPE2 (disproportionating enzyme 2) is a cytosolic enzyme involved in metabolizing maltose exported from the chloroplast during starch degradation. dpe2 mutant plants have higher levels of starch at the end of the night than wild type plants and they also have elevated levels of maltose and decreased levels of sucrose overall which is consistent with the proposed role for DPE2 in sucrose biosynthesis. As an α-glucanotransferase, DPE2 transfers a donor glycosyl unit to an acceptor, releasing glucose in the process. Early examinations of this enzyme showed that it could use the non-physiologically relevant glycogen as an acceptor. Further in vitro experiments show that it can use glucose, glycogen, and maltose as a glycosyl donor and can act on a wide variety of substrates including monosaccharides (such as glucose, D-mannose and D-xylose) and maltodextrins such as maltotriose. However, several lines of evidence now suggest that the poorly defined class of compounds referred to as Soluble HeteroGlycans (SHG) likely serve as the physiologically relevant acceptor of DPE2-donated glucosyl units in the cytosol. And, there is also evidence that DPE2 uses the maltose anomeric form of maltose produced from starch degradation in the chloroplast as its preferred substrate.
- 4-coumaryl alcohol + NADPH + H+ <=> trans-anol + NADP+ + H2O (RXN-9332)
   enzyme: p-coumaryl alcohol reductase [Pimpinella], gene not recorded. Note: The prescence of p-coumaryl alcohol reductase was detected in Pimpinella anisum leaf-differentiating callus culture. The in vitro culture carries out the biosynthesis of epoxypseudoisoeugenol-2-methylbutanoate and the conversion of 4-coumaryl alcohol to trans-anol is carried out by the enzyme p-coumaryl alcohol reductase. This was experimentally demonstrated by tracer experiments and attempts to characterize the enzyme are underway.
- geranylgeranyl pyrophosphate <=> syn-copalyl pyrophosphate (RXN4KF-51)
   enzyme: syn-copalyl pyrophosphate synthase [Oryza sativa], encoded by LOC_Os04g09900; evidence: PMID 17872948
- L-arginine + 4-(methylsulfanyl)-2-oxobutanoate => 5-guanidino-2-oxopentanoate + L-methionine (RXN4FS-16)
   enzyme: Aminotransferase ALD1, chloroplastic, encoded by ALD1 (AT2G13810.1)
- pregnenolone + NAD+ <=> progesterone + NADH + H+ (RXN-9722)
   enzyme: 3β-hydroxysteroid dehydrogenase [Digitalis lanata], encoded by 3β-HSD. Note: An enzyme system was isolated from phytohormone-habituated Digitalis lanata cell suspension cultures as well as from shoot cultures and leaves of Digitalis lanata. The conversion of pregnenolone to progesterone involves two steps, the first is NAD dependent oxidation of the 3-hydroxy group catalyzed by by a hydroxysteroid dehydrogenase. Then the double bond is shifted from position 5 to 4 by the action of a a ketoisteroid isomerase. The enzyme system is called 3β-HSD.
- S-adenosyl-L-methionine + 2-methyl-6-all-trans-nonaprenyl-1,4-benzoquinol <=> plastoquinol-9 + S-adenosyl-L-homocysteine (RXNQT-4372)
   enzyme: 2-methyl-6-solanyl-1,4-benzoquinol methyltransferase [Arabidopsis thaliana], encoded by VTE3 (AT3G63410); located in chloroplast; evidence: PMID 14508009. Note: The vte3 mutant plants have a significant decrease in alpha and gamma-tocopherol content, and an increase of beta and delta-tocopherol content. It provided genetic evidence that the vte3 locus is responsible for the MPBQ methyltransferase activity and is involved in tocopherol biosynthesis. In addition, plastoquinone level is also significantly decreased in the vte3 mutants which indicates that vte3 is also involved in plastoquinone biosynthesis. Vte3 was expressed in E.coli and in-vitro assay demonstrated that it encodes the MPBQ/MSBQ methyltransferase and the enzyme uses both MPBQ and MSBQ as substrates.
- L-methionine + 3-methyl-2-oxobutanoate => 4-(methylsulfanyl)-2-oxobutanoate + L-valine (RXN4FS-26)
   enzyme: Branched-chain-amino-acid aminotransferase 6, encoded by AT1G50110
- L-glutamine + (indol-3-yl)pyruvate => 2-oxoglutaramate + L-tryptophan (RXN4FS-28)
   enzyme: Aromatic aminotransferase ISS1, encoded by AT1G80360
- syn-copalyl pyrophosphate <=> stemar-13-ene (RXN4KF-11495)
   enzyme: stemar-13-ene synthase [Oryza sativa], encoded by LOC_Os11g28530.1 (LOC_OS11G28530.1); evidence: PMID 17872948, 8651702
- gibberellin A37 (closed lactone form) + dioxygen + a reduced two electron carrier => gibberellin A38 + H2O + an oxidized electron carrier (RXN-14332)
   enzyme: GA37 C13-oxidase [Triticum aestivum], encoded by GA3ox2-1; evidence: PMID 16160850. Note: The Triticum aestivum (wheat) G3ox2 gene encodes for a gibberellin (GA) 3-oxidase (TaGA3ox2). Cell lysates of E.coli expressing GA3ox2 could catalyze the 3β-hydroxylation of a broad range of GAs including a) GAs with a C19 skeleton (GA9 and GA20), b) GAs with a C20 skeleton (GA15 and GA44), and c) 2,3-unsaturated GAs (GA5 and 2,3-didehydroGA9). TaGA3ox2 showed no activity in the presence of the C20 GAs GA12, GA53, GA24, GA19 and GA25. Interestingly, although TaGA3ox2 functions mainly as a 3β-hydroxylase, it was shown to also possess 2β-hydroxylase, 2,3-desaturase, 2,3-epoxidase and even 13-hydroxylase activities. Indeed, GA9, GA20, GA5, GA15 and 2,3-dehydroGA9 were converted to a variety of substrates (see enzymatic reactions below for detail). The enzyme was purified and shown to have Km and Vmax values of 1.00 μM and 20.3 nmol.min^-1.ml^-1 (GA9) and 2.02 μM and 16.6 nmol.min^-1.ml^-1 (GA20). Note: Two more isoforms of TaGA2ox2-1 have been described which all share the same catalytic activity. They are encoded by the following genes: G-9061 and G-9062.
- chalinasterol <=> 24-methyldesmosterol (RXN-4222)
   enzyme: 24-methylenecholesterol isomerase [Arabidopsis thaliana], encoded by DWF1 (AT3G19820)
- 7,2'-dihydroxy-4'-methoxy-isoflavanol carbocation intermediate 2 <=> (-)-medicarpin + H2O (RXN-4402)
   enzyme: DMI dehydratase [Medicago sativa], gene not recorded
- 9'-cis-neurosporene + a reduced two electron carrier + dioxygen => 7',9'-cis-lycopene + an oxidized electron carrier + 2 H2O (RXN-11401)
   enzyme: 9'-cis-neurosporene desaturase [Arabidopsis thaliana], gene not recorded; evidence: PMID 9914519. Note: In light ζ-Carotene meets the stereospecific requirements of ζ-carotene desaturase and pro-lycopene is formed. The enzyme has been recombinantly expressed and purified in E. coli and its function demonstrated.
- 5-oxooctanal + L-alanine <=> 8-aminooctan-4-one + pyruvate + H2 (RXN-8980)
   enzyme: L-alanine: 5-ketooctanal transaminase [Conium maculatum], gene not recorded. Note: An enzyme was isolated from young hemlock Conium maculatum leaves. The enzyme was shown to be a transaminase that catalyzed the conversion of L-alanine: 5-oxooctanal to 8-aminooctan-4-one. The molecular weight of the protein was determined at 56.2kDa.
- L-methionine + 4-methyl-2-oxopentanoate => 4-(methylsulfanyl)-2-oxobutanoate + L-leucine (RXN4FS-24)
   enzyme: methionine-oxo-acid transaminase [Arabidopsis thaliana], encoded by AT3G19710; evidence: PMID 17056707. Note: In vitro assay of the recombinant protein indicated the highest enzyme activities are towards methione and 2-oxo-4-methylthiobutyrate. The enzyem also has considerable activities towards homomethione and 2-oxo-5-methylthiopentanoate. Enzyme assay and mutant phenotype results strongly implicate the enzyme is involved in the transamination reactions of methionine chain elongation, which ultimately leads to glucosinolate biosynthesis. The knock-out mutant plants contained about 50% of methionine-derived glucosinolates. It indicates there must be a second transaminase in the chain elongation pathway in Arabidopsis.
   enzyme: Branched-chain-amino-acid aminotransferase 6, encoded by AT1G50110
- feruloyl-CoA <=> 6'-hydroxyferuloyl-CoA (RXN4FS-5)
   enzyme: 2-oxoglutarate-dependent dioxygenase [Arabidopsis thaliana], encoded by AT3G13610
- gentiobiose + H2O <=> 2 D-glucopyranose (RXN-10772)
   enzyme: beta-gentiobiose beta-glucosidase [Arabidopsis thaliana], encoded by BGLU44 (AT3G18080)
- H+ + UDP-4-dehydro-6-deoxy-α-D-glucose + NADPH => UDP-β-L-rhamnose + NADP+ (RXN-5481)
   enzyme: nucleotide rhamnose synthase [Arabidopsis thaliana], encoded by NRS/ER (AT1G63000); evidence: PMID 15020741. Note: The enzyme encoded by the Arabidopsis NRS/ER gene has been shown to act as a nucleotide-rhamnose synthase able to convert both UDP-glucose and dTDP-glucose into UDP-rhamnose and TDP-rhamnose, respectively. The complete enzymatic characterization of NRS/ER was not possible due to low conversion rates of UDP-glucose to UDP-4-keto-6-deoxy-glucose, allowing for small amounts of substrate for NRS/ER.
- ADP-D-ribose + H2O => AMP + α-D-ribose-1-phosphate + 2 H+ (RXN-10763)
   enzyme: ADP-ribose pyrophosphohydrolase [Arabidopsis thaliana], encoded by ThiC (AT2G29630); located in chloroplast, chloroplast stroma. Note: HMP-P synthase catalyzes the first step in one branch of the thiamine (vitamin B1) biosynthesis pathway in Arabidopsis. Plants lacking this enzyme die prematurely without exogenous thiamine supplementation [PMID 18332905, 18048325]. ThiC, the homolog from E.coli has been shown to perform this "remarkable rearrangement reaction" in vitro [PMID 15326535]. Under these conditions, ThiC can catalyze the conversion of 5-amino-1-(5-phospho-β-D-ribosyl)imidazole (AIR) to 4-amino-2-methyl-5-pyrimidinemethanol (HMP), but it is believed to produce 4-amino-2-methyl-5-(phosphooxymethyl)pyrimidine during thiamine biosynthesis in E.coli [PMID 15326535]. Full enzyme activity requires NADH, NADPH, and S-adenosyl-L-methionine (SAM). Despite the requirement for SAM, all of the carbon and nitrogen atoms in HMP appear to arise from AIR based on isotopic labeling studies, and SAM does not serve as a methyl donor or as as 5' deoxyadenosyl radical source [PMID 15326535]. The ability of HMP-P synthase from Arabidopsis to complement a thiC E.coli mutant suggests that it has the same biochemical function [PMID 18332905], but its activity and co-factor requirements have not been experimentally tested. HMP-P synthase is an Fe-S cluster protein that localizes to the stroma of the chloroplast [PMID 18048325]. There is evidence that the transcript level for this enzyme is reduced in the presence of thiamine pyrophosphate (TPP) through the operation of a riboswitch present in the 3' UTR of the ThiC mRNA. Binding of TPP appears to alter the RNA folding pattern, change the 3' processing pattern, and reduce ThiC transcript stability [PMID 17993623]. This ThiC 3' UTR regulatory region seems to be conserved across a number of plant species [PMID 17993623].
   enzyme: ADP-ribose pyrophosphohydrolase [Arabidopsis thaliana], encoded by AT4G11980
- H+ + (2E,6E)-farnesyl pyrophosphate + NADPH <=> C30 botryococcene + pyrophosphate + NADP+ (RXN-9911)
   enzyme: botryococcene synthase [Botryococcus braunii], gene not recorded; evidence: PMID 14725863. Note: An enzyme was purified from cell cultures of Botryococcus braunii, separted on TLC and the incorporated radioactivity was measured. The assay and results show that FPP is the substrate for B. synthase enzyme activity. The activity is inhibited by the Squalene synthase inhibitor, squalestatin.
